Curated chemical-gene interactions, Comparative Toxicogenomics Database (part 10 of 12)
Organism: Rattus norvegicus

- [posaconazole affects glutathione metabolic process] which results in decreased abundance of the compound, in Lens, Crystalline, Cells, Cultured (PMID 34890705)
- [potassium bromate affects glutathione metabolic process] which results in decreased abundance of the compound, in Kidney (PMID 33219891)
- [[Potassium Dichromate results in increased abundance of chromium hexavalent ion] which affects glutathione metabolic process] which results in decreased abundance of the compound (PMID 28988497)
- [Potassium Dichromate results in increased glutathione metabolic process] which results in decreased abundance of the compound, in Testis (PMID 30578656)
- [PQQ Cofactor affects glutathione metabolic process] which results in increased abundance of the compound, in Liver (PMID 25843018)
- PQQ Cofactor inhibits the reaction [[Rotenone affects glutathione metabolic process] which results in decreased abundance of the compound], in Liver (PMID 25843018)
- PQQ Cofactor inhibits the reaction [[Rotenone affects glutathione metabolic process] which results in decreased abundance of the compound], in Pars Compacta (PMID 27108097)
- PQQ Cofactor inhibits the reaction [[Rotenone results in increased glutathione metabolic process] which results in decreased abundance of the compound], in Mesencephalon (PMID 26276080)
- Pramipexole inhibits the reaction [[amyloid beta-protein (1-42) results in increased glutathione metabolic process] which results in decreased abundance of the compound], in Hippocampus (PMID 35868426)
- Pregabalin inhibits the reaction [[Vincristine affects glutathione metabolic process] which results in decreased abundance of the compound], in Sciatic Nerve (PMID 26102012)
- Proadifen promotes the reaction [[2,3-dimethoxy-1,4-naphthoquinone results in increased glutathione metabolic process] which results in decreased abundance of the compound], in Liver (PMID 20803752)
- [Proanthocyanidins affects glutathione metabolic process] which results in increased abundance of the compound, in Heart (PMID 33484087)
- Proanthocyanidins inhibits the reaction [[Doxorubicin affects glutathione metabolic process] which results in decreased abundance of the compound], in Heart (PMID 33484087)
- Prodigiosin inhibits the reaction [[Aluminum Chloride results in increased glutathione metabolic process] which results in decreased abundance of the compound], in Hippocampus (PMID 36447373)
- [propionic acid results in increased glutathione metabolic process] which results in decreased abundance of the compound, in Cerebellum (PMID 31348919)
- [propionic acid results in increased glutathione metabolic process] which results in decreased abundance of the compound, in Brain Stem (PMID 31348919)
- [propionic acid results in increased glutathione metabolic process] which results in decreased abundance of the compound, in Prefrontal Cortex (PMID 31348919)
- Propolis inhibits the reaction [[cobaltous chloride affects glutathione metabolic process] which results in decreased abundance of the compound], in Kidney (PMID 21507616)
- [Propylene Glycol affects glutathione metabolic process] which results in decreased abundance of the compound, in Blood (PMID 22317828)
- [Propylene Glycol affects glutathione metabolic process] which results in decreased abundance of the compound, in Liver (PMID 22317828)
- [[Propylene Glycol co-treated with brilliant blue] affects glutathione metabolic process] which results in decreased abundance of the compound, in Blood (PMID 22317828)
- [[Propylene Glycol co-treated with brilliant blue] affects glutathione metabolic process] which results in decreased abundance of the compound, in Liver (PMID 22317828)
- [Propylthiouracil affects glutathione metabolic process] which results in decreased abundance of the compound, in Liver (PMID 34047416)
- Propylthiouracil inhibits the reaction [[Hydrogen Peroxide co-treated with Enzymes and Coenzymes] promotes the reaction [[Flutamide affects glutathione metabolic process] which results in decreased abundance of the compound]], in Hepatocytes, Cells, Cultured (PMID 25371773)
- protocatechuic acid inhibits the reaction [[Cadmium Chloride affects glutathione metabolic process] which results in decreased abundance of the compound], in Cerebral Cortex (PMID 32392679)
- protocatechuic acid inhibits the reaction [[furan affects glutathione metabolic process] which results in decreased abundance of the compound], in Testis (PMID 32758512)
- protocatechuic acid inhibits the reaction [[furan affects glutathione metabolic process] which results in decreased abundance of the compound], in Hypothalamus (PMID 32758512)
- protocatechuic acid inhibits the reaction [[furan affects glutathione metabolic process] which results in decreased abundance of the compound], in Epididymis (PMID 32758512)
- protocatechuic acid inhibits the reaction [[Isoproterenol affects glutathione metabolic process] which results in decreased abundance of the compound], in Heart (PMID 36593721)
- protocatechuic acid methyl ester inhibits the reaction [[Sodium Fluoride results in increased glutathione metabolic process] which results in decreased abundance of the compound], in Lung (PMID 29758312)
- [[puerarin co-treated with 1-Methyl-4-phenylpyridinium] affects glutathione metabolic process] which affects the abundance of the compound, in PC12 Cells (PMID 32763437)
- puerarin inhibits the reaction [[Carbon Tetrachloride results in decreased glutathione metabolic process] which results in decreased abundance of the compound], in Kidney (PMID 24975872)
- puerarin inhibits the reaction [[lead nitrate affects glutathione metabolic process] which results in decreased abundance of the compound], in Kidney Tubules, Proximal, Cells, Cultured (PMID 24505050)
- puerarin inhibits the reaction [[lead nitrate affects glutathione metabolic process] which results in decreased abundance of the compound], in Kidney (PMID 23315276)
- punicalagin inhibits the reaction [[Isoproterenol affects glutathione metabolic process] which results in decreased abundance of the compound], in Myocardium (PMID 37806379)
- punicic acid inhibits the reaction [[sodium arsenite affects glutathione metabolic process] which results in decreased abundance of the compound], in Kidney (PMID 23422533)
- purpurin anthraquinone inhibits the reaction [[[lipopolysaccharide, Escherichia coli O111 B4 co-treated with Galactosamine] affects glutathione metabolic process] which results in decreased abundance of the compound], in Kidney (PMID 35838105)
- purpurin anthraquinone inhibits the reaction [[[lipopolysaccharide, Escherichia coli O111 B4 co-treated with Galactosamine] affects glutathione metabolic process] which results in decreased abundance of the compound], in Liver (PMID 35838105)
- [Pyrazinamide affects glutathione metabolic process] which results in decreased abundance of the compound, in Liver (PMID 22431067, 28425350)
- [pyrazinoic acid affects glutathione metabolic process] which results in decreased abundance of the compound, in Liver (PMID 28425350)
- [pyrene results in increased glutathione metabolic process] which results in decreased abundance of the compound, in Liver (PMID 30240548)
- Qing Ye Dan inhibits the reaction [[Testosterone affects glutathione metabolic process] which results in decreased abundance of the compound], in Prostate (PMID 27866977)
- [Quercetin affects glutathione metabolic process] which results in decreased abundance of the compound, in Kidney (PMID 25411067)
- [Quercetin affects glutathione metabolic process] which results in decreased abundance of the compound, in Leydig Cells, Cell Line, Tumor (PMID 31201582)
- [Quercetin affects glutathione metabolic process] which results in increased abundance of the compound, in Esophagus (PMID 18547560)
- [Quercetin affects glutathione metabolic process] which results in increased abundance of the compound, in Testis (PMID 25882133)
- [[Quercetin co-treated with coenzyme Q10] affects glutathione metabolic process] which results in decreased abundance of the compound, in Brain (PMID 12242689)
- Quercetin inhibits the reaction [[Cadmium affects glutathione metabolic process] which results in increased abundance of the compound], in Liver (PMID 35714484)
- Quercetin inhibits the reaction [[Cadmium affects glutathione metabolic process] which results in increased abundance of the compound], in Kidney (PMID 36052148)
- Quercetin inhibits the reaction [[Chlorpyrifos results in increased glutathione metabolic process] which results in decreased abundance of the compound], in Liver (PMID 29667781)
- Quercetin inhibits the reaction [[Ciprofloxacin affects glutathione metabolic process] which results in decreased abundance of the compound], in Kidney (PMID 25929518)
- Quercetin inhibits the reaction [[Cyclophosphamide affects glutathione metabolic process] which results in decreased abundance of the compound], in Kidney (PMID 34748891)
- Quercetin inhibits the reaction [[Cyclophosphamide affects glutathione metabolic process] which results in decreased abundance of the compound], in Liver (PMID 34748891)
- Quercetin inhibits the reaction [[cypermethrin results in increased glutathione metabolic process] which results in decreased abundance of the compound], in Lung (PMID 35876585)
- Quercetin inhibits the reaction [[Diethylhexyl Phthalate affects glutathione metabolic process] which results in decreased abundance of the compound], in Testis (PMID 25882133)
- Quercetin inhibits the reaction [[Doxorubicin affects glutathione metabolic process] which results in decreased abundance of the compound], in Kidney (PMID 25411067)
- Quercetin inhibits the reaction [[estradiol 3-benzoate affects glutathione metabolic process] which results in decreased abundance of the compound], in Testis (PMID 24316378)
- Quercetin inhibits the reaction [[Fenitrothion affects glutathione metabolic process] which results in decreased abundance of the compound], in Fetus, Brain (PMID 32034696)
- Quercetin inhibits the reaction [[Isoproterenol affects glutathione metabolic process] which results in decreased abundance of the compound], in Heart (PMID 25537132, 27527349)
- Quercetin inhibits the reaction [[[Oxygen deficiency co-treated with Glucose deficiency] affects glutathione metabolic process] which results in decreased abundance of the compound], in Penis (PMID 23758074)
- Quercetin inhibits the reaction [[Streptozocin affects glutathione metabolic process] which results in decreased abundance of the compound], in Liver (PMID 26286521)
- Ranitidine inhibits the reaction [[Indomethacin affects glutathione metabolic process] which results in decreased abundance of the compound], in Gastric Mucosa (PMID 30580614)
- [Reserpine affects glutathione metabolic process] which results in decreased abundance of the compound, in Hippocampus (PMID 28212939, 33279466)
- [Reserpine affects glutathione metabolic process] which results in decreased abundance of the compound, in Cerebral Cortex (PMID 33279466)
- resolvin D1 inhibits the reaction [[Cadmium Chloride affects glutathione metabolic process] which results in decreased abundance of the compound], in Hippocampus (PMID 34405727)
- [Resveratrol affects glutathione metabolic process] which results in increased abundance of the compound, in Lung (PMID 16488442)
- [Resveratrol affects glutathione metabolic process] which results in increased abundance of the compound, in Kidney (PMID 16488442)
- [Resveratrol affects glutathione metabolic process] which results in increased abundance of the compound, in Testis (PMID 26348076)
- [Resveratrol affects glutathione metabolic process] which results in increased abundance of the compound, in Liver (PMID 22627169)
- [[Resveratrol analog co-treated with bisphenol A] affects glutathione metabolic process] which results in increased abundance of the compound, in Liver (PMID 34067838)
- Resveratrol inhibits the reaction [[[Aflatoxin B1 co-treated with Ethanol] affects glutathione metabolic process] which results in decreased abundance of the compound], in Liver (PMID 32894639)
- Resveratrol inhibits the reaction [[Ammonia results in increased glutathione metabolic process] which results in decreased abundance of the compound], in Astrocytes, Cell Line, Tumor (PMID 26318273)
- Resveratrol inhibits the reaction [[Arsenic Trioxide affects glutathione metabolic process] which results in decreased abundance of the compound], in Heart Ventricles, Myocytes, Cardiac, Cells, Cultured (PMID 25144547)
- Resveratrol inhibits the reaction [[[Blood Glucose deficiency co-treated with Oxygen deficiency] affects glutathione metabolic process] which results in decreased abundance of the compound], in Ileum (PMID 29427784)
- Resveratrol inhibits the reaction [[Cisplatin affects glutathione metabolic process] which results in decreased abundance of the compound], in Ovary (PMID 33587916)
- Resveratrol inhibits the reaction [[Cisplatin affects glutathione metabolic process] which results in decreased abundance of the compound], in Uterus (PMID 33587916)
- Resveratrol inhibits the reaction [[Fluoxetine affects glutathione metabolic process] which results in decreased abundance of the compound], in Testis (PMID 26348076)
- Resveratrol inhibits the reaction [[Hydrogen Peroxide co-treated with Enzymes and Coenzymes] promotes the reaction [[Flutamide affects glutathione metabolic process] which results in decreased abundance of the compound]], in Hepatocytes, Cells, Cultured (PMID 25371773)
- Resveratrol inhibits the reaction [[Oxidopamine affects glutathione metabolic process] which results in decreased abundance of the compound], in Substantia Nigra (PMID 34302886)
- Resveratrol inhibits the reaction [[Oxidopamine affects glutathione metabolic process] which results in decreased abundance of the compound], in Corpus Striatum (PMID 34302886)
- Resveratrol inhibits the reaction [[poly(methyl vinyl ether-co-maleic anhydride) affects glutathione metabolic process] which results in decreased abundance of the compound], in Ileum (PMID 29427784)
- Resveratrol inhibits the reaction [[Streptozocin affects glutathione metabolic process] which results in decreased abundance of the compound], in Liver (PMID 26286521)
- [Resveratrol results in increased glutathione metabolic process] which results in increased abundance of the compound, in Astrocytes, Cell Line, Tumor (PMID 26318273)
- Rivastigmine inhibits the reaction [[Botulinum Toxins, Type A affects glutathione metabolic process] which results in decreased abundance of the compound], in Bone and Bones (PMID 29739252)
- Rivastigmine inhibits the reaction [[Botulinum Toxins, Type A affects glutathione metabolic process] which results in decreased abundance of the compound], in Bone Marrow (PMID 29739252)
- Roflumilast inhibits the reaction [[Cisplatin affects glutathione metabolic process] which results in decreased abundance of the compound], in Testis (PMID 33757793)
- Roflumilast inhibits the reaction [[Rotenone affects glutathione metabolic process] which results in decreased abundance of the compound], in Corpus Striatum (PMID 36706892)
- Rosmarinic Acid inhibits the reaction [[Doxorubicin results in increased glutathione metabolic process] which results in decreased abundance of the compound], in Prosencephalon (PMID 28815802)
- [Rotenone affects glutathione metabolic process] which results in decreased abundance of the compound, in Liver (PMID 25843018)
- [Rotenone affects glutathione metabolic process] which results in decreased abundance of the compound, in Dopaminergic Neurons, Cell Line (PMID 27535828)
- [Rotenone affects glutathione metabolic process] which results in decreased abundance of the compound, in Pars Compacta (PMID 27108097)
- [Rotenone affects glutathione metabolic process] which results in decreased abundance of the compound, in Mesencephalon (PMID 27316720, 30001633)
- [Rotenone affects glutathione metabolic process] which results in decreased abundance of the compound, in Corpus Striatum (PMID 35187747, 36706892, 36965781)
- [Rotenone affects glutathione metabolic process] which results in decreased abundance of the compound, in Prefrontal Cortex (PMID 36965781)
- [Rotenone affects glutathione metabolic process] which results in decreased abundance of the compound, in Cerebellum (PMID 36965781)
- [Rotenone results in increased glutathione metabolic process] which results in decreased abundance of the compound, in Mesencephalon (PMID 26276080)
- [Rotenone results in increased glutathione metabolic process] which results in decreased abundance of the compound, in Dopaminergic Neurons, Cell Line (PMID 30472438)
- [Rotenone results in increased glutathione metabolic process] which results in increased oxidation of the compound, in PC12 Cells (PMID 31251943)
- royal jelly inhibits the reaction [[Fluorides affects glutathione metabolic process] which results in decreased abundance of the compound], in Heart (PMID 34227456)
- RSL3 compound promotes the reaction [[Matrines affects glutathione metabolic process] which results in decreased abundance of the compound], in Heart, Cells, Cultured (PMID 38723914)
- [Ruthenium binds to Phloretin] inhibits the reaction [[9,10-Dimethyl-1,2-benzanthracene affects glutathione metabolic process] which results in decreased abundance of the compound], in Breast (PMID 34896434)
- [Rutin affects glutathione metabolic process] which results in increased abundance of the compound, in Brain (PMID 30973085)
- Rutin inhibits the reaction [[Cadmium Chloride affects glutathione metabolic process] which results in decreased abundance of the compound], in Brain (PMID 30973085)
- Rutin inhibits the reaction [[[Copper Sulfate results in increased abundance of Copper] which affects glutathione metabolic process] which results in decreased abundance of the compound], in Brain (PMID 32881150)
- sacubitril and valsartan sodium hydrate drug combination inhibits the reaction [[Cyclophosphamide results in increased glutathione metabolic process] which results in decreased abundance of the compound], in Testis (PMID 32197949)
- [S-Adenosylmethionine affects glutathione metabolic process] which results in increased abundance of the compound, in Liver (PMID 18404532)
- S-allylcysteine inhibits the reaction [[[Potassium Dichromate results in increased abundance of chromium hexavalent ion] which affects glutathione metabolic process] which results in decreased abundance of the compound] (PMID 28988497)
- saroglitazar inhibits the reaction [[3-nitropropionic acid affects glutathione metabolic process] which results in decreased abundance of the compound], in Hippocampus (PMID 39326639)
- saroglitazar inhibits the reaction [[3-nitropropionic acid affects glutathione metabolic process] which results in decreased abundance of the compound], in Corpus Striatum (PMID 39326639)
- SB-332235 inhibits the reaction [[Thioacetamide results in increased glutathione metabolic process] which results in decreased abundance of the compound], in Brain (PMID 35961375)
- SB-332235 inhibits the reaction [[Thioacetamide results in increased glutathione metabolic process] which results in decreased abundance of the compound], in Liver (PMID 35961375)
- schizandrin inhibits the reaction [[Glutamic Acid affects glutathione metabolic process] which results in decreased abundance of the compound], in Cerebral Cortex, Cells, Cultured (PMID 18490855)
- [Selenium co-treated with Zinc] inhibits the reaction [[[Lead co-treated with Cadmium co-treated with Mercury co-treated with Arsenic] affects glutathione metabolic process] which results in decreased abundance of the compound], in Liver (PMID 37676925)
- [Selenium deficiency affects glutathione metabolic process] which results in increased abundance of the compound, in Heart (PMID 38796086)
- Selenium inhibits the reaction [[Acrylamide affects glutathione metabolic process] which results in decreased abundance of the compound], in Testis (PMID 37987225)
- Selenium inhibits the reaction [[[Lead co-treated with Cadmium co-treated with Mercury co-treated with Arsenic] affects glutathione metabolic process] which results in decreased abundance of the compound], in Liver (PMID 37676925)
- Selenium inhibits the reaction [[nickel sulfate results in increased glutathione metabolic process] which results in decreased abundance of the compound], in Liver (PMID 34612572)
- Sesame Oil inhibits the reaction [[abamectin affects glutathione metabolic process] which results in decreased abundance of the compound], in Liver (PMID 31739238)
- Sesame Oil inhibits the reaction [[abamectin affects glutathione metabolic process] which results in decreased abundance of the compound], in Brain (PMID 31739238)
- [[sesamol co-treated with Lipids] affects glutathione metabolic process] which results in increased abundance of the compound, in Liver (PMID 25410024)
- sesamol inhibits the reaction [[Carbon Tetrachloride affects glutathione metabolic process] which results in decreased abundance of the compound], in Liver (PMID 25410024)
- Sildenafil Citrate inhibits the reaction [[[Aluminum Chloride results in increased abundance of Aluminum] which affects glutathione metabolic process] which results in decreased abundance of the compound], in Brain (PMID 32959702)
- [Silicon Dioxide results in increased glutathione metabolic process] which results in decreased abundance of the compound, in Liver (PMID 33749107)
- Silicon inhibits the reaction [[aluminum nitrate results in increased glutathione metabolic process] which results in decreased abundance of the compound], in Brain (PMID 29886234)
- [Silver Compounds results in increased glutathione metabolic process] which results in increased abundance of the compound, in Plasma (PMID 30707977)
- [Silver Compounds results in increased glutathione metabolic process] which results in increased abundance of the compound, in Brain (PMID 30707977)
- [Silver results in increased glutathione metabolic process] which results in increased abundance of the compound, in Brain (PMID 26277626)
- Silybin inhibits the reaction [[[lead acetate results in increased abundance of Lead] which affects glutathione metabolic process] which results in decreased abundance of the compound], in Serum (PMID 35752206)
- Silymarin inhibits the reaction [[Acrylamide affects glutathione metabolic process] which results in decreased abundance of the compound], in PC12 Cells (PMID 28137608)
- Silymarin inhibits the reaction [[[Cadmium Chloride results in increased abundance of Cadmium] which affects glutathione metabolic process] which results in decreased abundance of the compound], in Liver (PMID 36718047)
- Silymarin inhibits the reaction [[Carbon Tetrachloride affects glutathione metabolic process] which results in decreased abundance of the compound], in Liver (PMID 25410024)
- Silymarin inhibits the reaction [[Carbon Tetrachloride results in increased glutathione metabolic process] which results in decreased abundance of the compound], in Liver (PMID 29129047)
- Silymarin inhibits the reaction [[Doxorubicin results in increased glutathione metabolic process] which results in decreased abundance of the compound], in Liver (PMID 26335259)
- Silymarin inhibits the reaction [[nimesulide results in increased glutathione metabolic process] which results in decreased abundance of the compound], in Mitochondria, Liver (PMID 22509279)
- Silymarin inhibits the reaction [[Thioacetamide affects glutathione metabolic process] which results in decreased abundance of the compound], in Liver (PMID 33503444)
- Simvastatin inhibits the reaction [[Cyclophosphamide affects glutathione metabolic process] which results in decreased abundance of the compound], in Heart (PMID 35762198)
- Simvastatin inhibits the reaction [[Poloxamer results in increased glutathione metabolic process] which results in decreased abundance of the compound], in Liver (PMID 29071762)
- [sinapinic acid co-treated with Ellagic Acid] inhibits the reaction [[Streptozocin affects glutathione metabolic process] which results in decreased abundance of the compound], in Kidney (PMID 34661493)
- sinapinic acid inhibits the reaction [[Isoproterenol affects glutathione metabolic process] which results in decreased abundance of the compound], in Heart (PMID 32627257)
- sinapinic acid inhibits the reaction [[lead acetate affects glutathione metabolic process] which results in decreased abundance of the compound], in Testis (PMID 37471654)
- sinapinic acid inhibits the reaction [[Streptozocin affects glutathione metabolic process] which results in decreased abundance of the compound], in Kidney (PMID 34661493)
- sinapinic acid inhibits the reaction [[Vancomycin affects glutathione metabolic process] which results in decreased abundance of the compound], in Testis (PMID 39059777)
- sinapinic acid promotes the reaction [[Methotrexate affects glutathione metabolic process] which results in decreased abundance of the compound], in Liver (PMID 33720507)
- SIRT1 protein affects the reaction [[Doxorubicin affects glutathione metabolic process] which results in decreased abundance of the compound], in Myocardium, Cell Line (PMID 37030624)
- Sitagliptin Phosphate inhibits the reaction [[Doxorubicin affects glutathione metabolic process] which results in decreased abundance of the compound], in Heart (PMID 26818447)
- [sodium aescinate affects glutathione metabolic process] which results in decreased abundance of the compound, in Kidney, Cell Line (PMID 38364601)
- [sodium arsenite affects glutathione metabolic process] which results in decreased abundance of the compound, in Corpus Striatum (PMID 25179238)
- [sodium arsenite affects glutathione metabolic process] which results in decreased abundance of the compound, in Brain (PMID 22614922, 23921152)
- [sodium arsenite affects glutathione metabolic process] which results in decreased abundance of the compound, in Liver (PMID 22614922, 30066062, 32593899)
- [sodium arsenite affects glutathione metabolic process] which results in decreased abundance of the compound, in Kidney (PMID 23422533, 30066062)
- [sodium arsenite affects glutathione metabolic process] which results in decreased abundance of the compound, in Frontal Lobe (PMID 24517892)
- [sodium arsenite affects glutathione metabolic process] which results in decreased abundance of the compound, in Hippocampus (PMID 21158692, 24517892)
- [sodium arsenite affects glutathione metabolic process] which results in decreased abundance of the compound, in Blood (PMID 22614922)
- [sodium arsenite affects glutathione metabolic process] which results in decreased abundance of the compound, in Erythrocytes (PMID 20946910)
- [sodium arsenite affects glutathione metabolic process] which results in decreased abundance of the compound, in Testis (PMID 29214690, 35259467)
- [sodium arsenite affects glutathione metabolic process] which results in decreased abundance of the compound, in Epididymis (PMID 29214690)
- [sodium arsenite affects glutathione metabolic process] which results in decreased abundance of the compound, in Serum (PMID 32474354)
- [sodium arsenite affects glutathione metabolic process] which results in decreased abundance of the compound, in Urinary Bladder (PMID 32474354)
- [sodium arsenite affects glutathione metabolic process] which results in decreased abundance of the compound, in Urinary Bladder, Cell Line, Tumor (PMID 32474354)
- [sodium arsenite affects glutathione metabolic process] which results in increased abundance of the compound, in Liver (PMID 39318027)
- sodium arsenite promotes the reaction [[Galactose affects glutathione metabolic process] which results in decreased abundance of the compound], in Testis (PMID 35259467)
- [sodium arsenite results in decreased glutathione metabolic process] which results in decreased abundance of the compound, in Heart (PMID 28366046)
- [sodium arsenite results in decreased glutathione metabolic process] which results in decreased abundance of the compound, in Kidney (PMID 28366046)
- [[sodium arsenite results in increased abundance of Arsenic] which affects glutathione metabolic process] which results in decreased abundance of the compound, in Liver (PMID 33026618)
- [[sodium arsenite results in increased abundance of Arsenic] which affects glutathione metabolic process] which results in decreased abundance of the compound, in Kidney (PMID 33026618, 36822304)
- [[sodium arsenite results in increased abundance of Arsenic] which affects glutathione metabolic process] which results in decreased abundance of the compound, in Heart (PMID 31584213, 37906532)

Compound: Glutathione (MeSH D005978)
